GOLGA1: pathway-derived functional interactions
Reactome functional interaction network. Organism: Homo sapiens.

- GOLGA1 is acted on by [activation] RAB43.
- GOLGA1 is functionally linked, without direction, to [same complex, shared input] ARFRP1, ARL1, COG1, COG2, COG3, COG4, COG5, COG6, COG7, COG8, RAB6A, RGP1, RIC1, STX16, STX6, SYS1, VAMP4, VPS51, VPS52, VPS53, VPS54, VTI1A.